Candidate Homo sapiens genes, from OCR of the figure and alias matching: SUCO, TEP1, SEC62, TNP1, TERT, TNP2, H1-2

Caption: Proposed transformation pathway of cefuroxime axetil during electrochemical experiments (* TP4, identified as a cleavage product, may originate not only from the parent cefuroxime molecule but also from its degradation products)
Paper: Electrochemical Removal of Cephalosporin Antibiotic—Cefuroxime Axetil from Aquatic Media Using Boron-Doped Diamond Electrodes: Process Optimization, Degradation Studies and Transformation Products Characterization. Michał Wroński, et al. Molecules. 2026 Jan;31(1). PMC12786646, F3
Pathway figure: Electrochemical Removal of Cephalosporin Antibiotic—Cefuroxime Axetil from Aquatic Media Using Boron-Doped Diamond Electrodes: Process Optimization, Degradation Studies and Transformation Products Characterization
